Serine hydroxymethyltransferase, mitochondrial (SHM1, YBR263W, UniProt P37292); also called SHMT, Glycine hydroxymethyltransferase, Serine methylase

Organism: Saccharomyces cerevisiae S288C
EC: 2.1.2.1
Location: Mitochondrion
General function: Involved in catalytic activity
Specific function: Interconversion of serine and glycine

Pathways
glycine metabolism (PW002398); serine metabolism (PW002402); Cyanoamino acid metabolism (ec00460); Glycine, serine and threonine metabolism (ec00260); Methane metabolism (ec00680); One carbon pool by folate (ec00670)

Reactions
L-Serine + Tetrahydrofolic acid => water + Glycine + 5,10-Methylene-THF
L-Serine + 5,6,7,8-Tetrahydrofolic acid <=> Glycine + water + 5,10-Methylene-THF

Metabolites
Glycine; L-Serine; Tetrahydrofolic acid; 5,10-Methylene-THF; 5,6,7,8-Tetrahydrofolic acid; (6R)-5,10-methylenetetrahydrofolic acid; water

Gene Ontology
Function: binding; cofactor binding; pyridoxal phosphate binding; catalytic activity; transferase activity; transferase activity, transferring one-carbon groups; methyltransferase activity; glycine hydroxymethyltransferase activity
Process: cellular metabolic process; cellular amino acid and derivative metabolic process; cellular amino acid metabolic process; serine family amino acid metabolic process; glycine metabolic process; L-serine metabolic process; metabolic process

References
PMID 8132653, PMID 8465606, PMID 7813418, PMID 14562106, PMID 18086883